EC 3.4.21.4: trypsin (BRENDA) (part 15 of 19)
Reaction: preferential cleavage: Arg-/-, Lys-/-

Variants:
- activation of recombinant His-Patch ThioFusion enzyme by native enzyme; Gadus morhua [Jonsdottir 2004]
- attachment of O-carboxymethyl-poly-beta-cyclodextrin with molecular weight of 13000 Da to surface of enzyme. Resulting neoglycoenzyme retains high proteolytic and esterolytic activity, optimum temperature is increased by 10°C, enzyme is more resistant to thermal inactivation and to denaturation by sodiumdodecyl sulfate; Bos taurus [Villalonga 2005]
- enzyme immobilized on Sepharose has higher thermal stability than the wild-type enzyme, enzyme immobilized on porous glass loaded with isothiocyanate propyl groups has the same thermal stability as the wild-type enzyme, enzyme immobilized on DEAE-Sephadex has lower thermal stability than the wild-type enzyme; Cambarus affinis [Kleine 1976]
- inhibition of trypsin expression by RNAi, enhances the survival of Leishmania mexicana in Lutzomyia longipalpis, overview. Trypsin 1 knockdown by dsRNA injection; Lutzomyia longipalpis [SantAnna 2009]
- loss of the Cys191-Cys220 disulfide has no effect on the stability of trypsin as measured by urea denaturation; Rattus norvegicus [Wang 1997]
- the FX99 mutant is constructed using 19 replacements in wild type trypsin with residues present in FXa; i.e. N95T/G96K/T97E/insertionT98/insertionY99 in the 99-loop, A171S/Y172S/G173S/N174F/E175I/E180M in the 170-loop, DELTAP185/G186K/G187Q/V188E in the 186-loop, and Y217E/P222K/Y224K/P225Y in the 220-loop; Streptomyces griseus [Page 2008]
- A171S/Y172S/G173S/N174F/E175I/E180M/G186K/G187Q/V188E/Y217E/P222K/Y224K/P225Y (contrary to wild-type, mutant may be activated by Na+, mutations in 170 loop increase susceptibility to Na+ further); Streptomyces griseus [Page 2006]
- C191A (mutation decreases the activity of trypsin by 20-200fold as measured by the ratio of turnover number to Km-value for the hydrolysis of amide substrates, ester hydrolysis is decreased by less than 10fold); Rattus norvegicus [Wang 1997]
- C191A/C220A (the mutant enzyme binds bovine pancreatic trypsin inhibitor with the same affinity as trypsin, the affinity of benzamidine is decresed 10fold and the affinity of leupeptin is decreased 100fold); Rattus norvegicus [Wang 1997]
- C220A (mutation decreases the activity of trypsin by 20-200fold as measured by the ratio of turnover number to Km-value for the hydrolysis of amide substrates, ester hydrolysis is decreased by less than 10fold); Rattus norvegicus [Wang 1997]
- D189S/DELTA223 (double mutant trypsinogen, the recombinant proteinase lacks trypsin-like activity but aquires a rather unique selectivity, it preferentially hydrolyses peptide bonds C-terminal to tyrosyl residues. This narrow specificity should be useful in peptide-analytical applications such as sequence-specific fragmentation of large proteins prior to sequencing); Rattus norvegicus [Pal 2004]
- E97N/Y99L (Km value for Pefachrome is 1.5fold higher than the Km-value of the wild-type enzyme. The KI-value for benzamidine is 92% of the wild-type value, the KI-value for [4-(6-chloro-naphthalene-2-sulfonyl)-piperazin-1-yl]-(3,4,5-6-tetrahydro-[2H-1,4']bipyridinyl-4yl)-methanone is 17% of the wild-type value, the KI-value for 2,7-bis(4-amidinobenzylidene)cycloheptan-1-one is 1.75fold higher than the wild-type value); Bos taurus [Rauh 2002]
- E97N/Y99L/S190A (Km value for Pefachrome is 3.7fold higher than the Km-value of the wild-type enzyme. The KI-value for benzamidine is 1.3fold higher than wild-type value, the KI-value for [4-(6-chloro-naphthalene-2-sulfonyl)-piperazin-1-yl]-(3,4,5-6-tetrahydro-[2H-1,4']bipyridinyl-4yl)-methanone is 6.7% of the wild-type value, the KI-value for 2,7-bis(4-amidinobenzylidene)cycloheptan-1-one is 2.25fold higher than the wild-type value); Bos taurus [Rauh 2002]
- G186K/G187Q/V188E/Y217E/P222K/Y224K/P225Y (twofold increase in KM-value); Streptomyces griseus [Page 2006]
- K188F (increase of Km for Arg and Lys containing substrates, cleavage of nearly 30 new peptide bonds in beta-casein compared to the wild-type enzyme); Rattus norvegicus [Chobert 1998]
- K188W (increase of Km for Arg and Lys containing substrates, 3-4fold decrease in turnover number); Rattus norvegicus [Chobert 1998]
- K188Y (increase of Km for Arg and Lys containing substrates, cleavage of nearly 30 new peptide bonds in beta-casein compared to the wild-type enzyme); Rattus norvegicus [Chobert 1998]
- L71R/S172A (site-directed mutagenesis, inactive active site mutant); Streptomyces griseus [Uesugi 2011]
- L71Y (site-directed mutagenesis, the mutant shows a change in topological specificity and high hydrolytic activity toward type IV collagen. The active site mutant shows slightly lower activities toward type I collagen than the wild-type); Streptomyces griseus [Uesugi 2011]
- L71Y/Q72R (site-directed mutagenesis, the mutant shows a change in topological specificity and high hydrolytic activity toward type IV collagen. The active site mutant shows slightly lower activities toward type I collagen than the wild-type); Streptomyces griseus [Uesugi 2011]
- N143H/E151H (the mutant enzyme with the engineered metal binding site hydrolyzes the peptide AGPYAHSS exclusively in presence of Ni2+ or Zn2+ with high levels of catalytic efficiency); Rattus norvegicus [Willett 1995]
- Q72R (site-directed mutagenesis, the mutant shows a change in topological specificity and high hydrolytic activity toward type IV collagen. The mutant shows slightly lower activities toward type I collagen than the wild-type); Streptomyces griseus [Uesugi 2011]
- R193A (slightly reduced activity); Homo sapiens [Gombos 2008]
- R193A (the mutation does not affect the activation energy of the reaction, but significantly alters the preexponential term of the Arrhenius equation); Homo sapiens [Toth 2007]
- R193F (the mutation does not affect the activation energy of the reaction, but significantly alters the preexponential term of the Arrhenius equation); Homo sapiens [Toth 2007]
- R193G (completely resistant to chymotryptic degradation); Homo sapiens [Gombos 2008]
- R193G (the mutation does not affect the activation energy of the reaction, but significantly alters the preexponential term of the Arrhenius equation); Homo sapiens [Toth 2007]
- R193G/G142A (reduced activity); Homo sapiens [Gombos 2008]
- R193G/G184A (reduced activity); Homo sapiens [Gombos 2008]
- R193G/G19A (reduced activity, completely resistant to chymotryptic degradation); Homo sapiens [Gombos 2008]
- R193Y (the mutation does not affect the activation energy of the reaction, but significantly alters the preexponential term of the Arrhenius equation); Homo sapiens [Toth 2007]
- S172A (site-directed mutagenesis, inactive active site mutant); Streptomyces griseus, Streptomyces omiyaensis [Uesugi 2011]
- S190A (Km value for Pefachrome is 1.9fold higher than the Km-value of the wild-type enzyme. The KI-value for benzamidine is 87% of the wild-type value, the KI-value for [4-(6-chloro-naphthalene-2-sulfonyl)-piperazin-1-yl]-(3,4,5-6-tetrahydro-[2H-1,4']bipyridinyl-4yl)-methanone is 60% of the wild-type value, the KI-value for 2,7-bis(4-amidinobenzylidene)cycloheptan-1-one is 75% of the wild-type value); Bos taurus [Rauh 2002]
- T190A (the ratio of turnover number to Km-value with tosyl-Gly-Pro-Arg-7-amido-4-methylcoumarin is 47% of that of the wild-type enzyme, the ratio of turnover number to Km-value with tosyl-Gly-Pro-Lys-7-amido-4-methylcoumarin is 55% of that of the wild-type enzyme); Streptomyces griseus [Page 2003]
- T190P (the ratio of turnover number to Km-value with tosyl-Gly-Pro-Arg-7-amido-4-methylcoumarin is 0.5% of that of the wild-type enzyme, the ratio of turnover number to Km-value with tosyl-Gly-Pro-Lys-7-amido-4-methylcoumarin is 0.7% of that of the wild-type enzyme); Streptomyces griseus [Page 2003]
- T190S (the ratio of turnover number to Km-value with tosyl-Gly-Pro-Arg-7-amido-4-methylcoumarin is 18% of that of the wild-type enzyme, the ratio of turnover number to Km-value with tosyl-Gly-Pro-Lys-7-amido-4-methylcoumarin is 9% of that of the wild-type enzyme); Streptomyces griseus [Page 2003]
- T190V (the ratio of turnover number to Km-value with tosyl-Gly-Pro-Arg-7-amido-4-methylcoumarin is 2.5% of that of the wild-type enzyme, the ratio of turnover number to Km-value with tosyl-Gly-Pro-Lys-7-amido-4-methylcoumarin is 0.6% of that of the wild-type enzyme); Streptomyces griseus [Page 2003]
- Y172M/G186K/G187Q/V188E/Y217E/P222K/Y224K/P225Y (contrary to wild-type, mutant may be activated by Na+); Streptomyces griseus [Page 2006]
- Y172S/G186K/G187Q/V188E/Y217E/P222K/Y224K/P225Y (contrary to wild-type, mutant may be activated by Na+); Streptomyces griseus [Page 2006]
- Y172S/Y217E/P222K/Y224K/P225Y (30fold increase in KM-value, contrary to wild-type, mutant may be activated by Na+); Streptomyces griseus [Page 2006]
- Y217E/P222K/Y224K/P225Y (twofold increase in KM-value); Streptomyces griseus [Page 2006]
- Y71L (site-directed mutagenesis, the mutant displays high activity toward type I collagen similar to the wild-type enzyme); Streptomyces omiyaensis [Uesugi 2011]
- Y71L/S172A (site-directed mutagenesis, inactive active site mutant); Streptomyces omiyaensis [Uesugi 2011]

Subunits:
- 1 * 24000, beta-trypsin, SDS-PAGE; Sus scrofa [Walker 1973]
- N-terminal amino acid sequence; Sardinops melanostictus, Pleurogrammus azonus [Kishimura 2006]
- high affinity interaction of enzyme with I-ovalbumin, the product of a heating transition of ovalbumin which acts as a potent reversible serine proteinase inhibitor. Interaction is characterized by high kinetic association constants and low kinetic dissociation konstants; Bos taurus [Cuccioloni 2004]
- isolation of a bovine trypsin isoform from commercial sample. In addition to loss of an N-terminal hexapeptide as compared to alpha-trypsin, the isoform gamma-trypsin contains an intra-chain split between residues Lys155 and Ser156. The isoform displays similar properties with alpha-trypsin isoform in polypeptide number, chains, molecular masses, secondary structure, hydrodynamic radius and others; Bos taurus [Lacerda 2014]
- study of dynamic properties of enzyme and chymotrypsin in Gaussion network model. Replacing the two loops of trypsin with those of chymotrypsin changes the motion style of trypsin into chymotrypsin-like, but not necessarily vice-versa. Cooperative motions of the two loops and the substrate-binding sites contribute to the activity and substrate specificity of trypsin and chymotrypsin; Bos taurus [Ma 2005]
- thermal stability and flexibility of fish trypsin is affected by its overall decrease in hydrophobicity and increase in surface hydrophilicity as compared to mammalian counterparts; Oncorhynchus masou [Kanno 2009]
- three-dimensional structure and topological specificities, substrate recognition, overview; Streptomyces griseus, Streptomyces omiyaensis [Uesugi 2011]
- x * 21000, SDS-PAGE; Felis catus [Steiner 1997]
- x * 21000, trypsin A, SDS-PAGE, x * 21500, trypsin B, SDS-PAGE; Lateolabrax japonicus [Cai 2011]
- x * 21700, SDs-PAGE; Cirrhinus mrigala [Khangembam 2015]
- x * 22000, SDS-PAGE; Channa argus [Zhou 2012]
- x * 22390, SDS-PAGE, major isoform; Oreochromis niloticus [Unajak 2012]
- x * 22400, SDS-PAGE under nonreducing conditions; Sus scrofa [Jeohn 1995]
- x * 23000, SDS-PAGE; Sus scrofa [Tomar 2009]
- x * 23200, SDS-PAGE; Gadus morhua [Asgeirsson 1989]
- x * 23312, mass spectrometry; Bos taurus [Lacerda 2014]
- x * 23500, SDS-PAGE; Gallus gallus [Guyonnet 1999]
- x * 23885, sequence calculation; Gadus chalcogrammus [Kanno 2011b]
- x * 23900, SDS-PAGE; Colossoma macropomum [Marcuschi 2010]
- x * 24000, SDS-PAGE; Sardinops melanostictus, Pleurogrammus azonus, Gadus morhua, Oncorhynchus masou, Gadus macrocephalus, Eleginus gracilis, Epinephelus coioides [Kishimura 2006, Jonsdottir 2004, Kanno 2009, Fuchise 2009, Liu 2011]
- x * 24011, sequence calculation; Boreogadus saida [Kanno 2011b]
- x * 24476, calculation from amino acid composition; Alces alces [Stevenson 1975]
- x * 25000, SDS-PAGE; Sardinops caeruleus [Castillo-Yanez 2005]
- x * 25000, calculation from nucleotide sequence; Pacifastacus leniusculus [Hernandez-Cortes 1999]
- x * 25400, SDS-PAGE; Scomberomorus sierra [Valdez-Melchor 2013]
- x * 26000, SDS-PAGE, active protease; Oryzias latipes [Rajapakse 2014]
- x * 27500, SDS-PAGE; Pterygoplichthys disjunctivus [Villalba-Villalba 2013]
- x * 28000, SDS-PAGE; Patiria pectinifera, Oncorhynchus tshawytscha [Kishimura 2002, Kurtovic 2006]
- x * 28000, SDS-PAGE under reducing conditions; Sus scrofa [Jeohn 1995]
- x * 28000, SDS-PAGE, inactive precursor; Oryzias latipes [Rajapakse 2014]
- x * 28800, trypsin isozymes A, B and C, SDS-PAGE; Sardinella aurita [Ben Khaled 2011]
- x * 32900, isoforms A, B, x * 30200, isoform C, SDS-PAGE; Penaeus vannamei [Sainz 2004]
- dimer (1 * 11000 + 1 * 13000, alpha-trypsin, SDS-PAGE); Sus scrofa [Walker 1973]
- dimer (1 * 27000 + 1 * 33000, SDS-PAGE); Glossina longipennis [Osir 1995]
- dimer (N-terminal, pyroglutamated light chain plus N-glycosylated heavy chain, crystallization data. Heavy chain contains an eight-membered ring resulting from a disulfide bridge between two neighbouring cysteine residues in a cis bond); Eisenia fetida [Wang 2005]
- monomer (1 * 23000, SDS-PAGE); Boops boops, Lutjanus vitta [Barkia 2009, Khantaphant 2010]
- monomer (1 * 23200, SDS-PAGE); Balistes capriscus [Jellouli 2009]
- monomer (1 * 24000, SDS-PAGE); Thunnus tonggol, Sepia officinalis, Albatrossia pectoralis [Klomklao 2006a, Balti 2009, Klomklao 2009]
- monomer (1 * 24000, SDS-PAGE and gel filtration); Thunnus albacares [Klomklao 2006b]

Molecular weight:
- 11000 Da (1 * 11000 + 1 * 13000, alpha-trypsin, SDS-PAGE); Sus scrofa [Walker 1973]
- 13000 Da (1 * 11000 + 1 * 13000, alpha-trypsin, SDS-PAGE); Sus scrofa [Walker 1973]
- 21000 Da (x * 21000, SDS-PAGE); Felis catus [Steiner 1997]
- 21000 Da (x * 21000, trypsin A, SDS-PAGE, x * 21500, trypsin B, SDS-PAGE); Lateolabrax japonicus [Cai 2011]
- 21500 Da (x * 21000, trypsin A, SDS-PAGE, x * 21500, trypsin B, SDS-PAGE); Lateolabrax japonicus [Cai 2011]
- 21700 Da; Penaeus paulensis [Muhlia-Almazan 2008]
- 21700 Da (x * 21700, SDs-PAGE); Cirrhinus mrigala [Khangembam 2015]
- 22000 Da (x * 22000, SDS-PAGE); Channa argus [Zhou 2012]
- 22390 Da (x * 22390, SDS-PAGE, major isoform); Oreochromis niloticus [Unajak 2012]
- 22400 Da (x * 22400, SDS-PAGE under nonreducing conditions); Sus scrofa [Jeohn 1995]
- 22800 Da (low-speed equilibrium sedimentation); Streptomyces griseus [Olafson 1975]
- 23000 Da (gel filtration and native PAGE); Boops boops [Barkia 2009]
- 23000 Da (native PAGE); Lutjanus vitta [Khantaphant 2010]
- 23000 Da (x * 23000, SDS-PAGE); Sus scrofa [Tomar 2009]
- 23080 Da (mutant enzyme T190A, electrospray mass spectrometry analysis); Streptomyces griseus [Page 2003]
- 23090 Da (mutant enzyme T190S, electrospray mass spectrometry analysis); Streptomyces griseus [Page 2003]
- 23100 Da (mutant enzyme T190P, electrospray mass spectrometry analysis); Streptomyces griseus [Page 2003]
- 23100 Da (mutant enzyme T190V, electrospray mass spectrometry analysis); Streptomyces griseus [Page 2003]
- 23110 Da (MALDI-TOF mass spectrometry); Streptomyces griseus [Stosova 2008]
- 23110 Da (wild-type enzyme and recombinant enzyme, electrospray mass spectrometry analysis); Streptomyces griseus [Page 2003]
- 23200 Da (gel filtration and native PAGE); Balistes capriscus [Jellouli 2009]
- 23200 Da (x * 23200, SDS-PAGE); Gadus morhua [Asgeirsson 1989]
- 23290 Da (MALDI-TOF mass spectrometry); Bos taurus [Liu 2007]
- 23300 Da (MALDI-TOF mass spectrometry); Bos taurus [Woodard 2003]
- 23312 Da (x * 23312, mass spectrometry); Bos taurus [Lacerda 2014]
- 23500 Da (x * 23500, SDS-PAGE); Gallus gallus [Guyonnet 1999]
- 23630 Da (trypsin inhibitor purified mature enzyme, calculated from amino acid sequence); Saccharopolyspora erythraea [Kiser 2009]
- 23800 Da (gel filtration); Astacus leptodactylus [Kleine 1972]
- 23885 Da (x * 23885, sequence calculation); Gadus chalcogrammus [Kanno 2011b]
- 23900 Da (x * 23900, SDS-PAGE); Colossoma macropomum [Marcuschi 2010]
- 24000 Da; Rhyzopertha dominica [Muhlia-Almazan 2008]
- 24000 Da (1 * 24000, beta-trypsin, SDS-PAGE); Sus scrofa [Walker 1973]
- 24000 Da (SDS-PAGE); Oncorhynchus keta, Gadus chalcogrammus, Homo sapiens, Rattus norvegicus [Toyota 2007, Kishimura 2007, Knecht 2007]
- 24000 Da (SDS-PAGE and gel filtration); Thunnus albacares [Klomklao 2006b]
- 24000 Da (gel filtration); Homo sapiens, Thunnus tonggol, Sepia officinalis, Albatrossia pectoralis [Monti 1986, Klomklao 2006a, Balti 2009, Klomklao 2009]
- 24000 Da (isoenzyms aT-I and aT-II, gel filtration); Engraulis japonicus [Ahsan 2001]
- 24000 Da (x * 24000, SDS-PAGE); Sardinops melanostictus, Pleurogrammus azonus, Gadus morhua, Oncorhynchus masou, Gadus macrocephalus, Eleginus gracilis, Epinephelus coioides [Kishimura 2006, Jonsdottir 2004, Kanno 2009, Fuchise 2009, Liu 2011]
- 24011 Da (x * 24011, sequence calculation); Boreogadus saida [Kanno 2011b]
- 24476 Da (x * 24476, calculation from amino acid composition); Alces alces [Stevenson 1975]
- 24500 Da (gel filtration); Gallus gallus [Guyonnet 1999]
- 24700 Da (gel filtration); Gadus morhua [Asgeirsson 1989]
- 25000 Da; Astacus astacus, Penaeus japonicus, Manduca sexta [Muhlia-Almazan 2008]
- 25000 Da (x * 25000, SDS-PAGE); Sardinops caeruleus [Castillo-Yanez 2005]
- 25000 Da (x * 25000, calculation from nucleotide sequence); Pacifastacus leniusculus [Hernandez-Cortes 1999]
- 25400 Da (x * 25400, SDS-PAGE); Scomberomorus sierra [Valdez-Melchor 2013]
- 25700 Da (isozyme TryIII, calculated from amino acid sequence); Cancer pagurus [Hehemann 2008]
- 26000 Da; Cancer pagurus [Muhlia-Almazan 2008]
- 26000 Da (isozyme TryIII, SDS-PAGE); Cancer pagurus [Hehemann 2008]
- 26000 Da (x * 26000, SDS-PAGE, active protease); Oryzias latipes [Rajapakse 2014]
- 26600 Da; Musca domestica [Muhlia-Almazan 2008]
- 26600 Da (SDS-PAGE); Musca domestica [Lopes 2006]
- 27000 Da (1 * 27000 + 1 * 33000, SDS-PAGE); Glossina longipennis [Osir 1995]
- 27000 Da (SDS-PAGE); Gadus morhua [Palsdottir 2007]
- 27500 Da (x * 27500, SDS-PAGE); Pterygoplichthys disjunctivus [Villalba-Villalba 2013]
- 28000 Da; Asterias amurensis [Muhlia-Almazan 2008]
- 28000 Da (x * 28000, SDS-PAGE); Patiria pectinifera, Oncorhynchus tshawytscha [Kishimura 2002, Kurtovic 2006]
- 28000 Da (x * 28000, SDS-PAGE under reducing conditions); Sus scrofa [Jeohn 1995]
- 28000 Da (x * 28000, SDS-PAGE, inactive precursor); Oryzias latipes [Rajapakse 2014]
- 28620 Da (nickel purified His-tag-proenzyme, calculated from amino acid sequence); Saccharopolyspora erythraea [Kiser 2009]
- 28700 Da; Diatraea saccharalis [Muhlia-Almazan 2008]
- 28700 Da (SDS-PAGE); Diatraea saccharalis [Lopes 2006]
- 28800 Da (x * 28800, trypsin isozymes A, B and C, SDS-PAGE); Sardinella aurita [Ben Khaled 2011]
- 29000 Da (SDS-PAGE); Zabrotes subfasciatus, Sarda sarda [Magalhaes 2007, Klomklao 2007]
- 30100 Da (gel filtration, isoforms T1, T2, T3); Silurus glanis [Ulitina 2005]
- 30200 Da (x * 32900, isoforms A, B, x * 30200, isoform C, SDS-PAGE); Penaeus vannamei [Sainz 2004]
- 31000 Da; Sesamia nonagrioides, Triops sp. [Muhlia-Almazan 2008]
- 32000 Da; Penaeus vannamei [Muhlia-Almazan 2008]
- 32300 Da (TLE II, SDS-PAGE); Euphausia pacifica [Wu 2008]
- 32900 Da (x * 32900, isoforms A, B, x * 30200, isoform C, SDS-PAGE); Penaeus vannamei [Sainz 2004]
- 33000 Da (1 * 27000 + 1 * 33000, SDS-PAGE); Glossina longipennis [Osir 1995]
- 33000 Da (TLE I, SDS-PAGE); Euphausia pacifica [Wu 2008]
- 35000 Da (trypsin inhibitor purified mature enzyme, SDS-PAGE); Saccharopolyspora erythraea [Kiser 2009]
- 40000 Da; Triatoma infestans [Muhlia-Almazan 2008]
- 40000 Da (nickel purified His-tag-proenzyme, SDS-PAGE); Saccharopolyspora erythraea [Kiser 2009]
- 61000 Da (non-denaturing PAGE); Glossina longipennis [Osir 1995]

References:
[Walker 1973] Walker, J.E.; Keil, B. Purification and characterisation of different active forms of pork trypsin (1973), Eur. J. Biochem., 32, 486-491.
[Steiner 1997] Steiner, J.M.; Medinger, T.L.; Williams, D.A. Purification and partial characterization of feline trypsin (1997), Comp. Biochem. Physiol. B, 116, 87-93.
[Asgeirsson 1989] Asgeirsson, B.; Fox, J.W.; Bjarnason, J.B. Purification and characterization of trypsin from the poikilotherm Gadus morhua (1989), Eur. J. Biochem., 180, 85-94.
[Kleine 1972] Kleine, R.; Uhlig, H.; Kretschmer, K.; Marquardt, I. Reinigung und einige Eigenschaften des Trypsins vom Flusskrebs (1972), Enzymologia, 42, 155-173.
[Monti 1986] Monti, J.C.; Mermoud, A.F.; Jolles, P. Trypsin in human milk (1986), Experientia, 42, 39-41.
[Guyonnet 1999] Guyonnet, V.; Tluscik, F.; Long, P.L.; Polanowski, A.; Travis, J. Purification and partial characterization of the pancreatic proteolytic enzymes trypsin, chymotrypsin and elastase from the chicken (1999), J. Chromatogr., 852, 217-225.
[Olafson 1975] Olafson, R.W.; Smilie, L.B. Enzymic and physicochemical properties of Streptomyces griseus trypsin (1975), Biochemistry, 14, 1161-1167.
[Jeohn 1995] Jeohn, G.H.; Serizawa, S.; Iwamatsu, A.; Takahashi, K. Isolation and characterization of gastric trypsin from the microsomal fraction of porcine gastric antral mucosa (1995), J. Biol. Chem., 270, 14748-14755.
[Wang 1997] Wang, E.C.W.; Hung, S.H.; Cahoon, M.; Hedstrom, L. The role of the Cys191-Cys220 disulfide bond in trypsin: new targets for engineering substrate specificity (1997), Protein Eng., 10, 405-411.
[Osir 1995] Osir, E.O.; Abubakar, L.; Imbuga, M.O. Purification and characterization of a midgut lectin-trypsin complex from the tsetse fly Glossina longipennis (1995), Parasitol. Res., 81, 276-281.
[Willett 1995] Willett, W.S.; Gillmor, S.A.; Perona, J.J.; Flettrick, R.J.; Craik, C.S. Engineered metal regulation of trypsin specificity (1995), Biochemistry, 34, 2172-2180.
[Hernandez-Cortes 1999] Hernandez-Cortes, P.; Cerenius, L.; Garcia-Carreno, F.; Söderhäll, K. Trypsin from Pacifastacus leniusculus hepatopancreas: purification and cDNA cloning of the synthesized zymogen (1999), Biol. Chem., 380, 499-501.
[Chobert 1998] Chobert, J.M.; Briant, L.; Leonil, J.; Molle, D.; Haertle, T. Engineering of trypsin and its impact on beta-casein processing (1998), Nahrung, 42, 135-138.
[Stevenson 1975] Stevenson, K.J.; Voordouw, J.K. Characterization of trypsin and elastase from the moose (Alces alces) I. Amino acid composition and specificity towards polypeptides (1975), Biochim. Biophys. Acta, 386, 324-331.
[Kleine 1976] Kleine, R.; Spangenberg, P.; Flemming, C. Herstellung and einige Eigenschaften von immobilisiertem Trypsin des Flusskrebses Cambarus affinis say (1976), Hoppe-Seyler's Z. Physiol. Chem., 357, 629-639.
[Pal 2004] Pal, G.; Patthy, A.; Antal, J.; Graf, L. Mutant rat trypsin selectively cleaves tyrosyl peptide bonds (2004), Anal. Biochem., 326, 190-199.
[Page 2003] Page, M.J.; Wong, S.L.; Hewitt, J.; Strynadka, N.C.; MacGillivray, R.T. Engineering the primary substrate specificity of Streptomyces griseus trypsin (2003), Biochemistry, 42, 9060-9066.
[Rauh 2002] Rauh, D.; Reyda, S.; Klebe, G.; Stubbs, M.T. Trypsin mutants for structure-based drug design: expression, refolding and crystallisation (2002), Biol. Chem., 383, 1309-1314.
[Woodard 2003] Woodard, S.L.; Mayor, J.M.; Bailey, M.R.; Barker, D.K.; Love, R.T.; Lane, J.R.; Delaney, D.E.; McComas-Wagner, J.M.; Mallubhotla, H.D.; Hood, E.E.; Dangott, L.J.; Tichy, S.E.; Howard, J.A. Maize (Zea mays)-derived bovine trypsin: characterization of the first large-scale, commercial protein product from transgenic plants (2003), Biotechnol. Appl. Biochem., 38, 123-130.
[Kishimura 2002] Kishimura, H.; Hayashi, K. Isolation and characteristics of trypsin from pyloric ceca of the starfish Asterina pectinifera (2002), Comp. Biochem. Physiol. B, 132, 485-490.
[Ahsan 2001] Ahsan, M.N.; Watabe, S. Kinetic and structural properties of two isoforms of trypsin isolated from the viscera of Japanese anchovy, Engraulis japonicus (2001), J. Protein Chem., 20, 49-58.
[Ulitina 2005] Ulitina, N.N.; Khablyuk, V.V.; Proskuryakov, M.T. Purification and properties of serine proteinases from European catfish Silurus glanis L. pancreas (2005), Appl. Biochem. Microbiol., 41, 139-144.
[Page 2006] Page, M.J.; Bleackley, M.R.; Wong, S.; MacGillivray, R.T.; Di Cera, E. Conversion of trypsin into a Na(+)-activated enzyme (2006), Biochemistry, 45, 2987-2993.
[Cuccioloni 2004] Cuccioloni, M.; Sparapani, L.; Amici, M.; Lupidi, G.; Eleuteri, A.M.; Angeletti, M. Kinetic and equilibrium characterization of the interaction between bovine trypsin and I-ovalbumin (2004), Biochim. Biophys. Acta, 1702, 199-207.
[Ma 2005] Ma, W.; Tang, C.; Lai, L. Specificity of trypsin and chymotrypsin: loop-motion-controlled dynamic correlation as a determinant (2005), Biophys. J., 89, 1183-1193.
[Villalonga 2005] Villalonga, M.L.; Reyes, G.; Fragoso, A.; Cao, R.; Fernandez, L.; Villalonga, R. Chemical glycosidation of trypsin with O-carboxymethyl-poly-beta-cyclodextrin: catalytic and stability properties (2005), Biotechnol. Appl. Biochem., 41, 217-223.
[Sainz 2004] Sainz, J.C.; Garcia-Carreno, F.L.; Hernandez-Cortes, P. Penaeus vannamei isotrypsins: purification and characterization (2004), Comp. Biochem. Physiol. B, 138B, 155-162.
[Castillo-Yanez 2005] Castillo-Yanez, F.J.; Pacheco-Aguilar, R.; Garcia-Carreno, F.L.; Navarrete-Del Toro, M.d. Isolation and characterization of trypsin from pyloric caeca of Monterey sardine Sardinops sagax caerulea (2005), Comp. Biochem. Physiol. B, 140B, 91-98.
[Kurtovic 2006] Kurtovic, I.; Marshall, S.N.; Simpson, B.K. Isolation and characterization of a trypsin fraction from the pyloric ceca of chinook salmon (Oncorhynchus tshawytscha) (2006), Comp. Biochem. Physiol. B, 143, 432-440.
[Kishimura 2006] Kishimura, H.; Hayashi, K.; Miyashita, Y.; Nonami, Y. Characteristics of trypsins from the viscera of true sardine (Sardinops melanostictus) and the pyloric ceca of arabesque greenling (Pleuroprammus azonus) (2006), Food Chem., 97, 65-70.
[Klomklao 2006a] Klomklao, S.; Benjakul, S.; Visessanguan, W.; Kishimura, H.; Simpson, B.K. Purification and characterization of trypsin from the spleen of Tongol tuna (Thunnus tonggol) (2006), J. Agric. Food Chem., 54, 5617-5622.
[Wang 2005] Wang, F.; Wang, C.; Li, M.; Zhang, J.P.; Gui, L.L.; An, X.M.; Chang, W.R. Crystal structure of earthworm fibrinolytic enzyme component B: a novel, glycosylated two-chained trypsin (2005), J. Mol. Biol., 348, 671-685.
[Jonsdottir 2004] Jonsdottir, G.; Bjarnason, J.B.; Gudmundsdottir, A. Recombinant cold-adapted trypsin I from Atlantic cod - expression, purification, and identification (2004), Protein Expr. Purif., 33, 110-122.
[Liu 2007] Liu, X.; Broshears, W.C.; Reilly, J.P. Probing the structure and activity of trypsin with amidination (2007), Anal. Biochem., 367, 13-19.
[Stosova 2008] Stosova, T.; Sebela, M.; Rehulka, P.; Sedo, O.; Havlis, J.; Zdrahal, Z. Evaluation of the possible proteomic application of trypsin from Streptomyces griseus (2008), Anal. Biochem., 376, 94-102.
[Magalhaes 2007] Magalhaes, C.P.; Fragoso, R.R.; Souza, D.S.; Barbosa, A.E.; Silva, C.P.; Finardi-Filho, F.; da Silva, M.C.; Rocha, T.L.; Franco, O.L.; Grossi-de-Sa, M.F. Molecular and structural characterization of a trypsin highly expressed in larval stage of Zabrotes subfasciatus (2007), Arch. Insect Biochem. Physiol., 66, 169-182.
[Gombos 2008] Gombos, L.; Kardos, J.; Patthy, A.; Medveczky, P.; Szilagyi, L.; Malnasi-Csizmadia, A.; Graf, L. Probing conformational plasticity of the activation domain of trypsin: the role of glycine hinges (2008), Biochemistry, 47, 1675-1684.
[Toyota 2007] Toyota, E.; Iyaguchi, D.; Sekizaki, H.; Itoh, K.; Tanizawa, K. Kinetic properties of three isoforms of trypsin isolated from the pyloric caeca of chum salmon (Oncorhynchus keta) (2007), Biol. Pharm. Bull., 30, 1648-1652.
[Wu 2008] Wu, Z.; Jiang, G.; Xiang, P.; Yang, D.; Wang, N. Purification and characterization of trypsin-like enzymes from North Pacific krill (Euphausia pacifica) (2008), Biotechnol. Lett., 30, 67-72.
[Klomklao 2006b] Klomklao, S.; Benjakul, S.; Visessanguan, W.; Kishimura, H.; Simpson, B.K.; Saeki, H. Trypsins from yellowfin tuna (Thunnus albacores) spleen: purification and characterization (2006), Comp. Biochem. Physiol. B Biochem. Mol. Biol., 144, 47-56.
[Kishimura 2007] Kishimura, H.; Klomklao, S.; Benjakul, S.; Chun, B. Characteristics of trypsin from the pyloric ceca of walleye pollock (Theragra chalcogramma) (2007), Food Chem., 106, 194-199.
[Lopes 2006] Lopes, A.R.; Juliano, M.A.; Marana, S.R.; Juliano, L.; Terra, W.R. Substrate specificity of insect trypsins and the role of their subsites in catalysis (2006), Insect Biochem. Mol. Biol., 36, 130-140.
[Klomklao 2007] Klomklao, S.; Benjakul, S.; Visessanguan, W.; Kishimura, H.; Simpson, B.K. 29 kDa trypsin from the pyloric ceca of Atlantic bonito (Sarda sarda): recovery and characterization (2007), J. Agric. Food Chem., 55, 4548-4553.
[Knecht 2007] Knecht, W.; Cottrell, G.S.; Amadesi, S.; Mohlin, J.; Skaregaerde, A.; Gedda, K.; Peterson, A.; Chapman, K.; Hollenberg, M.D.; Vergnolle, N.; Bunnett, N.W. Trypsin IV or mesotrypsin and p23 cleave protease-activated receptors 1 and 2 to induce inflammation and hyperalgesia (2007), J. Biol. Chem., 282, 26089-26100.
[Palsdottir 2007] Palsdottir, H.M.; Gudmundsdottir, A. Expression and purification of a cold-adapted group III trypsin in Escherichia coli (2007), Protein Expr. Purif., 51, 243-252.
[Toth 2007] Toth, J.; Simon, Z.; Medveczky, P.; Gombos, L.; Jelinek, B.; Szilagyi, L.; Graf, L.; Malnasi-Csizmadia, A. Site directed mutagenesis at position 193 of human trypsin 4 alters the rate of conformational change during activation: role of local internal viscosity in protein dynamics (2007), Proteins, 67, 1119-1127.
[Hehemann 2008] Hehemann, J.H.; Redecke, L.; Murugaiyan, J.; von Bergen, M.; Betzel, C.; Saborowski, R. Autoproteolytic stability of a trypsin from the marine crab Cancer pagurus (2008), Biochem. Biophys. Res. Commun., 370, 566-571.
[Muhlia-Almazan 2008] Muhlia-Almazan, A.; Sanchez-Paz, A.; Garcia-Carreno, F.L. Invertebrate trypsins: a review (2008), J. Comp. Physiol. B, 178, 655-672.
[Page 2008] Page, M.J.; Carrell, C.J.; Di Cera, E. Engineering protein allostery: 1.05 A resolution structure and enzymatic properties of a Na+-activated trypsin (2008), J. Mol. Biol., 378, 666-672.
[Kiser 2009] Kiser, J.Z.; Post, M.; Wang, B.; Miyagi, M. Streptomyces erythraeus trypsin for proteomics applications (2009), J. Proteome Res., 8, 1810-1817.
[Tomar 2009] Tomar, S.; Patil, D.N.; Datta, M.; Tapas, S.; Preeti, S.; Chaudhary, A.; Sharma, A.K.; Tomar, S.; Kumar, P. Crystallization and preliminary X-ray diffraction analysis of the complex of Kunitz-type tamarind trypsin inhibitor and porcine pancreatic trypsin (2009), Acta Crystallogr. Sect. F, 65, 1179-1181.
[Marcuschi 2010] Marcuschi, M.; Esposito, T.S.; Machado, M.F.; Hirata, I.Y.; Machado, M.F.; Silva, M.V.; Carvalho, L.B.; Oliveira, V.; Bezerra, R.S. Purification, characterization and substrate specificity of a trypsin from the Amazonian fish tambaqui (Colossoma macropomum) (2010), Biochem. Biophys. Res. Commun., 396, 667-673.
[Kanno 2009] Kanno, G.; Yamaguchi, T.; Kishimura, H.; Yamaha, E.; Saeki, H. Purification and characteristics of trypsin from masu salmon (Oncorhynchus masou) cultured in fresh-water (2009), Fish Physiol. Biochem., 36, 637-645.
[Barkia 2009] Barkia, A.; Bougatef, A.; Nasri, R.; Fetoui, E.; Balti, R.; Nasri, M. Trypsin from the viscera of Bogue (Boops boops): isolation and characterisation (2009), Fish Physiol. Biochem., 36, 893-902.
[Balti 2009] Balti, R.; Barkia, A.; Bougatef, A.; Ktari, N.; Nasri, M. A heat-stable trypsin from the hepatopancreas of the cuttlefish (Sepia officinalis): Purification and characterisation (2009), Food Chem., 113, 146-154.
[Fuchise 2009] Fuchise, T.; Kishimura, H.; Sekizaki, H.; Nonami, Y.; Kanno, G.; Klomklao, S.; Benjakul, S.; Chun, B. Purification and characteristics of trypsins from cold-zone fish, Pacific cod (Gadus macrocephalus) and saffron cod (Eleginus gracilis) (2009), Food Chem., 116, 611-616.
[Jellouli 2009] Jellouli, K.; Bougatef, A.; Daassi, D.; Balti, R.; Barkia, A.; Nasri, M. New alkaline trypsin from the intestine of Grey triggerfish (Balistes capriscus) with high activity at low temperature: purification and characterisation (2009), Food Chem., 116, 644-650.
[Khantaphant 2010] Khantaphant, S.; Benjakul, S. Purification and characterization of trypsin from the pyloric caeca of brownstripe red snapper (Lutjanus vitta) (2010), Food Chem., 120, 658-664.
[Klomklao 2009] Klomklao, S.; Kishimura, H.; Benjakul, S. Trypsin from the pyloric ceca of pectoral rattail (Coryphaenoides pectoralis): purification and characterization (2009), J. Agric. Food Chem., 57, 7097-7103.
[SantAnna 2009] SantAnna, M.; Diaz-Albiter, H.; Mubaraki, M.; Dillon, R.; Bates, P. Inhibition of trypsin expression in Lutzomyia longipalpis using RNAi enhances the survival of Leishmania (2009), Parasit. Vectors, 2, 62.
[Uesugi 2011] Uesugi, Y.; Usuki, H.; Arima, J.; Iwabuchi, M.; Hatanaka, T. Molecular dissection of Streptomyces trypsin on substrate recognition (2011), Biochim. Biophys. Acta, 1814, 1295-1304.
[Cai 2011] Cai, Q.F.; Jiang, Y.K.; Zhou, L.G.; Sun, L.C.; Liu, G.M.; Osatomi, K.; Cao, M.J. Biochemical characterization of trypsins from the hepatopancreas of Japanese sea bass (Lateolabrax japonicus) (2011), Comp. Biochem. Physiol. B, 159, 183-189.
[Kanno 2011b] Kanno, G.; Kishimura, H.; Yamamoto, J.; Ando, S.; Shimizu, T.; Benjakul, S.; Klomklao, S.; Nalinanon, S.; Chun, B.; Saeki, H. Cold-adapted structural properties of trypsins from walleye pollock (Theragra chalcogramma) and Arctic cod (Boreogadus saida) (2011), Eur. Food Res. Technol., 233, 963-972.
[Ben Khaled 2011] Ben Khaled, H.; Jellouli, K.; Souissi, N.; Ghorbel, S.; Barkia, A.; Nasri, M. Purification and characterization of three trypsin isoforms from viscera of sardinelle (Sardinella aurita) (2011), Fish Physiol. Biochem., 37, 123-133.
[Liu 2011] Liu, C.H.; Shiu, Y.L.; Hsu, J.L. Purification and characterization of trypsin from the pyloric ceca of orange-spotted grouper, Epinephelus coioides (2011), Fish Physiol. Biochem., 38, 837-848.
[Zhou 2012] Zhou, L.; Ruan, M.; Cai, Q.; Liu, G.; Sun, L.; Su, W.; Cao, M. Purification, characterization and cDNA cloning of a trypsin from the hepatopancreas of snakehead (Channa argus) (2012), Comp. Biochem. Physiol. B, 161, 247-254.
[Unajak 2012] Unajak, S.; Meesawat, P.; Paemanee, A.; Areechon, N.; Engkagul, A.; Kovitvadhi, U.; Kovitvadhi, S.; Rungruangsak-Torrissen, K.; Choowongkomon, K. Characterisation of thermostable trypsin and determination of trypsin isozymes from intestine of Nile tilapia (Oreochromis niloticus L.) (2012), Food Chem., 134, 1533-1541.
[Villalba-Villalba 2013] Villalba-Villalba, A.G.; Ramirez-Suarez, J.C.; Valenzuela-Soto, E.M.; Sanchez, G.G.; Ruiz, G.C.; Pacheco-Aguilar, R. Trypsin from viscera of vermiculated sailfin catfish, Pterygoplichthys disjunctivus, Weber, 1991: its purification and characterization (2013), Food Chem., 141, 940-945.
[Khangembam 2015] Khangembam, B.K.; Chakrabarti, R. Trypsin from the digestive system of carp Cirrhinus mrigala: purification, characterization and its potential application (2015), Food Chem., 175, 386-394.
[Lacerda 2014] Lacerda, C.D.; Teixeira, A.E.; de Oliveira, J.S.; Silva, S.F.; Vasconcelos, A.V.; Gouveia, D.G.; da Silva, A.R.; Santoro, M.M.; dos Mares-Guia, M.L.; Santos, A.M. Gamma trypsin: purification and physicochemical characterization of a novel bovine trypsin isoform (2014), Int. J. Biol. Macromol., 70, 179-186.
[Valdez-Melchor 2013] Valdez-Melchor, R.; Ezquerra-Brauer, J.; Cinco-Moroyoqui, F.; Castillo-Yanez, F.; Cardenas-Lopez, J. Purification and partial characterization of trypsin from the viscera of tropical sierra (Scomberomorus Sierra) from the Gulf of California (2013), J. Food Biochem., 37, 694-701.
[Rajapakse 2014] Rajapakse, S.; Ogiwara, K.; Takahashi, T. Characterization and expression of trypsinogen and trypsin in medaka testis (2014), Zool. Sci., 31, 840-848.